Reaction: Cholesterol-Ester-Hexecose + CoA = (17Z)-hexacosenoyl-CoA + cholesterol
Not balanced or not checked.

The same reaction in each source database:
- BiGG: Coenzyme A + Cholesterol-Ester-Hexecose = Chsterol c + 17Z-Hexacosenoyl Coenzyme A

Names: Acyl Coenzyme A:Cholesterol O-Acyltransferase

Source identifiers: BiGG HMR_3660
MetaNetX MNXR158749
